Compound: 1-Nitro-5-hydroxy-6-glutathionyl-5,6-dihydronaphthalene
KEGG compound C14805

## Properties
  Formula: C20H24N4O9S
  Exact mass: 496.1264
  Mol weight: 496.49

## Reactions
  1-Nitronaphthalene-5,6-oxide + Glutathione <=> 1-Nitro-5-hydroxy-6-glutathionyl-5,6-dihydronaphthalene (R07025, EC 2.5.1.18)

## Pathways
  Metabolism of xenobiotics by cytochrome P450 (map00980)

## Cross-references
  PubChem: 17395803
  NIKKAJI: J2.789.442I
